6 reactions in ModelSEED biochemistry, ordered through shared intermediates.

1. unnamed reaction (rxn45801): H2O + Butachlor <=> n-Butanol + 2-chloro-N-(2,6-diethylphenyl)-N-hydroxymethylacetamide
2. unnamed reaction (rxn43549): Donor-H2 + 2-chloro-N-(2,6-diethylphenyl)-N-hydroxymethylacetamide <=> H2O + Acceptor + 2-chloro-N-(2,6-diethylphenyl)-N-methylacetamide
3. unnamed reaction (rxn42754): H2O + 2-chloro-N-(2,6-diethylphenyl)-N-methylacetamide <=> Methanol + 2-chloro-N-(2,6-diethylphenyl)acetamide
4. unnamed reaction (rxn47886): H2O + 2-chloro-N-(2,6-diethylphenyl)acetamide <=> H+ + Chloroacetic acid + DEA
5. Chloroacetic acid halidohydrolase (rxn03599): H2O + Chloroacetic acid <=> H+ + Cl- + Glycolate. EC 3.8.1.2, 3.8.1.3
6. unnamed reaction (rxn44462): DEA => Aniline

Name of this MetaCyc pathway: butachlor degradation
Classes: Chloroaromatic Compound Degradation; Chlorinated Compound Degradation; Aromatic Compound Degradation; Degradation/Utilization/Assimilation